The ras signaling pathway
Lonafarnib (SCH66336) improves the activity of temozolomide and radiation for orthotopic malignant gliomas. Deviney Chaponis, et al. J Neurooncol. ;104(1):179-189. PMC4898271, Fig. 6

Schematic representation of the ras signaling pathway. Lonafarnib (SCH66336) blocks the farnesylation of Ras-GDP forcing it to remain in the cytoplasm where it cannot activate the Ras signal transduction pathway. Synergistic inhibition of tumor growth by lonafarnib after treatment with radiation and temozolomide suggests that resistance to DNA damage is mediated by Ras-GTP or other farnesylation dependent pathways. FT = Farnesyl Group; FT = Farnesyltransferase; SCH = Lonafarnib (SCH66336); RTK = Receptor tyrosine kinase; XRT = Radiation therapy; TMZ = Temozolomide.

Automatic matches of the figure's words to Homo sapiens gene names (unchecked): EGF, EPHA7, EGFR
